Pick1 (MGI:MGI:894645)
GO-CAM causal activity model. Organism: Mus musculus.

Annotated activities:
- Pick1 acts causally upstream of or within protein targeting [direct assay: PMID 12826667]
- Pick1 has protein binding; input Ica1l [physical interaction: PMID 26306493]
- Pick1 has protein binding; input Abtb3 [physical interaction: PMID 37261953]
- Pick1 has protein binding; input Sorcs3 [physical interaction: PMID 24069373]
- Pick1 has protein binding; input Shisa9 [physical interaction: PMID 24498314]
Other statements:
- Pick1 (located in mitochondrion) [direct assay: PMID 12826667]
- Pick1 (located in postsynaptic density) [direct assay: PMID 24069373]